# arc
Organism: Homo sapiens
Source: OmniPath, functional category of intercellular communication
Parent category: intracellular intercellular related

Members (1):
- ARC